SNW1 (SNW domain containing 1)
Homo sapiens, CollecTRI

Content: signed transcription factor to target gene interactions collected from curated and text-mined resources

Activated targets (1):
- AR (androgen receptor): GOA; PMID 23566155

Targets with no sign in the literature, counted as activated by default (3):
- HES1 (hes family bHLH transcription factor 1): TRRUST; PMID 15546612
- RARB (retinoic acid receptor beta): TRRUST; PMID 19934264
- VDR (vitamin D receptor): TRRUST; PMID 15225769
